Caption: Co-occurrence of dsrEFH types I and II with other important genes associated with the DSR-pathway. The dominating genomic organization for phyla with more than five genomes is shown for each dsrEFH type. Pie charts show the percentage of co-occurrence of each dsrEFH type with either the reductive dsrAB or the oxidative dsrAB in purple and orange, respectively. A lighter color indicates co-occurrence with only dsrAB; a darker color indicates co-occurrence with dsrABCMK at the least. The gene clusters are labelled with either explicit gene names or letters denominating the dsr gene (ABCMKLJOPNRST). Gene color scheme: Blue, dsrEFH type II; red, dsrEFH type I; purple, reductive types of dsr genes; orange, oxidative types of dsr genes; yellow, dsr genes without assigned type; green/light green, yeeE/tusA; pink, sat/aprAB/qmoAB. Pie charts of the summed co-occurrences of both dsrEFH types with the oxidative and reductive DSR-pathways are shown at the bottom
Paper: Distribution of a novel DsrEFH sulfur transferase suggests widespread sulfur oxidation capacity in sulfate reducers. Lea Emilie Plum-Jensen, et al. ISME J. 2026 Jan;20(1). PMC13293266, F6
Pathway figure: Co-occurrence of dsrEFH types I and II with other important genes associated with the DSR-pathway
